# Slc44a3
Organism: Mus musculus
Protein name: Choline transporter-like protein 3

Ligands in cell-cell communication lists:
- Choline: listed by MEBOCOST; metabolite transporter